C3
Type: protein
Organism: Homo sapiens
Identifier: P01024
Protein name: Complement C3

Curated causal relations that act on it:
CFHR1 (Complement factor H-related protein 1) up-regulates the activity of C3 by binding; target modified by cleavage:Arg748.
  Evidence (PMID 27814381; in vitro; complement C3b fragment: PRO_0000005911): Finally, we have been able to establish that CFHR1 can sterically inhibit the interaction that CFH/CFHL-1 SCR1-4 makes with C3b. CFH regulates the alternative pathway of complement in both the fluid phase and on self-surfaces: It competes with complement factor B (CFB) for binding to C3b and C3(H2O) thereby blocking the formation of the pro-convertase complexes, C3bB and C3(H2O)B. It also accelerates the decay of any existing C3bBb or C3(H2O)Bb.  these data have allowed us to consolidate one possible model of CFHR1-mediated deregulation of CFH/CFHL-1 on an activating surface in which CFHR1 directly competes with or blocks both CFH-binding sites on C3b

C3 (Complement C3) up-regulates the activity of C3 by cleavage at Arg671 (QPAARRRrSVQLTEK), Arg748 (ASHLGLArSNLDEDI).
  Evidence (PMID 26806831; Homo sapiens, blood): C3 autoactivates in a process known as "tick-over," which is characterized by spontaneous hydrolysis of a reactive thiol-ester to generate C3(H2O). Although C3(H2O)Bb produces only relatively small amounts of C3b compared to the other C3 convertases, it nevertheless generates enough C3b to set the C3 convertase amplification loop in motion.

C3 convertase complex (complex: C2, C4A, C4B) up-regulates the activity of C3 by cleavage at Arg748 (ASHLGLArSNLDEDI), Arg671 (QPAARRRrSVQLTEK).
  Evidence (PMID 31331124): This forms the C4b2a complex, which is a classical pathway C3 convertase. C4b2a cleaves C3, which is the central component of the complement cascade, to C3a, and anaphylatoxin, and C3b results in the activation of the lytic pathway

C3 convertase complex (C3bBb) (complex: CFB, C3) up-regulates the activity of C3 by cleavage at Arg748 (ASHLGLArSNLDEDI), Arg671 (QPAARRRrSVQLTEK).
  Evidence (PMID 26489954; Homo sapiens, blood): In addition to the surface‐bound C3 convertase, a fluid‐phase convertase can be formed by association of water‐reacted C3, termed C3(H20), to FB thus constantly maintaining a low level of complement activation in solution (tick‐over). Both of the surface‐bound C3 convertases can bind a C3b molecule whereby the C5 convertases are formed. These cleave C5 into C5a and C5b, thus initiating the terminal pathway and leading to formation of the membrane attack complex (MAC).

CTSG (Cathepsin G) up-regulates the activity of C3 by cleavage at Arg748 (ASHLGLArSNLDEDI), Leu751 (LGLARSNlDEDIIAE).
  Evidence (PMID 1861080; Homo sapiens, U-937 cell): Plasma membrane elastase and cathepsin G from U937 cells cleave C3 into C3a- and C3b-like fragments; further incubation leads to C3c- and C3dg-like fragments, as judged from SDS-PAGE analysis of the digests. Sequencing of the C3b-like fragment purified by reverse phase chromatography indicates that initial cleavage of C3 by purified cathepsin G occurs at two positions in the amino-terminal part of the alpha-chain, at a Arg-Ser bond located between residues 748 and 749 and at a Leu-Asp bond between residues 751 and 752. These proteases are, thus, able to generate, on the U937 surface, active fragments of C3, which are likely to be involved in cell-protein and cell-cell interactions.
  Evidence (PMID 1861080; Homo sapiens, U-937 cell): Plasma membrane elastase and cathepsin G from U937 cells cleave C3 into C3a- and C3b-like fragments; further incubation leads to C3c- and C3dg-like fragments, as judged from SDS-PAGE analysis of the digests. Sequencing of the C3b-like fragment purified by reverse phase chromatography indicates that initial cleavage of C3 by purified cathepsin G occurs at two positions in the amino-terminal part of the alpha-chain, at a Arg-Ser bond located between residues 748 and 749 and at a Leu-Asp bond between residues 751 and 752.

CEBPB (CCAAT/enhancer-binding protein beta) increases the expression of C3 by transcriptional regulation.
  Evidence (PMID 25617152; Mus musculus): CCAAT/enhancer binding protein β directly regulates the expression of the complement component 3 gene in neural cells: implications for the pro-inflammatory effects of this transcription factor

CFH (Complement factor H) down-regulates the activity of C3 by binding.
  Evidence (PMID 19050261; Homo sapiens): As a regulator of the alternative pathway, FH binds to C3b and inhibits the binding of factor B to C3b, acts as a cofactor for the factor I-mediated cleavage of C3b to iC3b (cofactor activity), and accelerates the decay of C3bBb, the alternative pathway C3 convertase (decay-accelerating activity)

CSMD1 (CUB and sushi domain-containing protein 1) down-regulates the quantity of C3 by binding.
  Evidence (PMID 28345259; Homo sapiens): CUB and sushi multiple domains 1 (CSMD1) is a relatively poorly studied large transmembrane protein of 390 kDa composed of 14 N-terminal CUB domains interspersed with complement control protein (CCP) domains followed by 15 consecutive CCP domains. The active domains of CSMD1 were then identified in CCP17-21, which were shown to interact with C4b and C3b and present these complement proteins for degradation by factor

CFI (Complement factor I) down-regulates the activity of C3 by cleavage.
  Evidence (PMID 26806831; Homo sapiens, blood): FH also serves as cofactor for the serine protease factor I (FI) that cleaves C3b into iC3b, unable to form C3 convertase (Fig 1B).